Reaction: UDP (MNXM1102128) + Galactosylated erythro-5-hydroxy-L-lysine (part of procollagen) (MNXM167776) = UDP-alpha-D-galactose (MNXM1104754) + (5R)-5-hydroxy-L-lysine (MNXM730023)
Not balanced or not checked.
Compounds:
- UDP (MNXM1102128; chebi:58223), C9H11N2O12P2, charge -3, SMILES O=C1C=CN([C@@H]2O[C@H](COP(=O)([O-])OP(=O)([O-])[O-])[C@@H](O)[C@H]2O)C(=O)N1
- Galactosylated erythro-5-hydroxy-L-lysine (part of procollagen) (MNXM167776; biggM:pcollg5glys)
- UDP-alpha-D-galactose (MNXM1104754; chebi:66914), C15H22N2O17P2, charge -2, SMILES O=C1C=CN([C@@H]2O[C@H](COP(=O)([O-])OP(=O)([O-])O[C@H]3O[C@H](CO)[C@H](O)[C@H](O)[C@H]3O)[C@@H](O)[C@H]2O)C(=O)N1
- (5R)-5-hydroxy-L-lysine (MNXM730023; chebi:58357), C6H15N2O3, charge 1, SMILES [NH3+]C[C@H](O)CC[C@H]([NH3+])C(=O)[O-]

The same reaction in each source database:
- BiGG: UDP C9H11N2O12P2 + Galactosylated erythro-5-hydroxy-L-lysine (part of procollagen) = UDPgalactose + Procollagen 5-hydroxy-L-lysine

Names: Procollagen galactosyltransferase

Source identifiers: BiGG PCLGALTr
MetaNetX MNXR102411
